Organism: Bos taurus
Type: enzyme
EC: 2.5.1.18, 1.11.1.12
General function: Involved in glutathione transferase activity
Specific function: Conjugation of reduced glutathione to a wide number of exogenous and endogenous hydrophobic electrophiles.

Associated metabolites
Glutathione

Protein: Glutathione S-transferase A2 (gene GSTA2, UniProt O18879, BMDBP01275)